Organism: Bacillus cereus (strain AH820)

Sub-pathway: CTP from UDP
Step 2 of 2: CTP synthase, gene pyrG (BCAH820_5431), UniProt B7JHG1, EC 6.3.4.2
  UTP + L-glutamine + ATP + H2O = CTP + L-glutamate + ADP + phosphate + 2 H(+) [RHEA:26426]
  L-glutamine + H2O = L-glutamate + NH4(+) [RHEA:15889]
  UTP + NH4(+) + ATP = CTP + ADP + phosphate + 2 H(+) [RHEA:16597]
  Regulation: Allosterically activated by GTP, when glutamine is the substrate; GTP has no effect on the reaction when ammonia is the substrate. The allosteric effector GTP functions by stabilizing the protein conformation that binds the tetrahedral intermediate(s) formed during glutamine hydrolysis. Inhibited by the product CTP, via allosteric rather than competitive inhibition.
  Function: Catalyzes the ATP-dependent amination of UTP to CTP with either L-glutamine or ammonia as the source of nitrogen. Regulates intracellular CTP levels through interactions with the four ribonucleotide triphosphates.
  Evidence for the pathway: by sequence model

Pathway: CTP biosynthesis via de novo pathway (pyrimidine metabolism) in Bacillus cereus (strain AH820).
